Kank1 (MGI:MGI:2147707)
GO-CAM causal activity model. Organism: Mus musculus.

Annotated activities:
- Kank1 acts causally upstream of or within negative regulation of actin filament polymerization [sequence orthology: PMID 17996375]